Regulator: PLCB2
Type: protein
Organism: Homo sapiens
Identifier: Q00722
Protein name: 1-phosphatidylinositol 4,5-bisphosphate phosphodiesterase beta-2

Targets:
PLCB2 up-regulates the quantity of superoxide (small molecule) (indirect). PMID 23994464
PLCB2 up-regulates the quantity of 1D-myo-inositol 1,4,5-trisphosphate(6-) (small molecule) by chemical modification. PMID 23994464